myo-inositol (Homo sapiens): relations recorded in HumanCyc
These relations were computed from reaction records, so a cited paper may support only one of the underlying steps.

myo-inositol is produced from 1-(sn-glycero-3-O-phosphonato)-1D-myo-inositol [PMID 10760272, 12576545, 16472945]; 1D-myo-inositol 1-phosphate(2-) [PMID 1377913, 2906139, 9322233]; 1D-myo-inositol 5-phosphate; 1D-myo-inositol 6-phosphate(2-); myo-inositol monophosphate.
myo-inositol is used to produce aldehydo-D-glucuronate.